Tinidazole Drug Metabolism Action Pathway (SMP0143344, PW145012)

Organism: Homo sapiens
Category: Drug Action

Compounds and other labels in the diagram:
Tinidazole